TUBGCP3 (Homo sapiens): relations recorded in Comparative Toxicogenomics Database
Pathway Commons computed the links between genes from records about chemicals. Many just mean that two genes share a chemical or a treatment in the cited papers.

TUBGCP3 has its expression controlled by NOG [PMID 27188386].
TUBGCP3 has its state changed by AQP7 [PMID 11972053, 32406909]; AQP9 [PMID 11972053, 19341753, 32406909]; AS3MT [PMID 28537708, 32406909]; CTSL [PMID 23968587, 32406909]; GSTO1 [PMID 16930657, 32406909]; PNP [PMID 12928150, 19248796, 32406909]; SLCO1B1 [PMID 16479312, 32406909].
TUBGCP3 is affected by 2,3,7,8-tetrachlorodibenzodioxine [PMID 11007951, 22574217]; 2-palmitoylglycerol [PMID 37199045]; Acetylglucosamine [PMID 18047607]; Aflatoxin B2 alpha [PMID 30157460]; Arsenic [PMID 25304211]; CGP 52608 [PMID 28238834]; N(alpha)-methyl-L-tryptophan [PMID 31054353]; Resveratrol [PMID 23557933]; aflatoxin B1 [PMID 30157460]; aristolochic acid A [PMID 33212167]; arsenite(3-) [PMID 32406909]; avobenzone [PMID 31016361]; benzo[a]pyrene [PMID 20064835, 30157460]; benzo[a]pyrene diol epoxide I [PMID 19150397, 20382639]; benzo[e]pyrene [PMID 30157460]; bisphenol A [PMID 33376534]; clothianidin [PMID 31626844]; cycloheximide [PMID 11007951]; cyclosporin A [PMID 19770486, 27989131]; dimethylarsinous acid [PMID 23487506]; dorsomorphin [PMID 27188386]; indometacin [PMID 16984733]; ivermectin [PMID 32959892]; lead(0) [PMID 19921347]; methapyrilene [PMID 30157460].
TUBGCP3 is affected by methylmercury chloride [PMID 28001369]; paracetamol [PMID 21420995]; phenylmercury acetate [PMID 26272509, 27188386]; quercetin [PMID 21632981]; sunitinib [PMID 31533062]; tert-butyl hydroperoxide [PMID 15336504]; thimerosal [PMID 27188386]; trichostatin A [PMID 28542535]; urethane [PMID 28818685]; valproic acid [PMID 26272509, 27188386].
TUBGCP3 is in a complex with G3BP1; RORA.